Gluconeogenesis in Methanothermobacter thermautotrophicus str. Delta H
Subsystem of Casini2022 - genome scale metabolic model (iMTD22IC) of Methanothermobacter thermautotrophicus Delta H (BioModels MODEL2211290001), a genome-scale metabolic model of Methanothermobacter thermautotrophicus str. Delta H. It holds 11 reactions and 10 genes.

1. Eno: enolase or phosphopyruvate hydratase (ENO), EC 4.2.1.11
   H2O + Phosphoenolpyruvate, PEP <-> 2-Phospho-D-glycerate, D-2-phosphoglycerate, D-2-phosphoglyceric acid  (cytosol)
   Genes: ISG35_00220

2. PGM: Phosphoglycerate mutase, 2,3-bisphosphoglycerate-independent phosphoglycerate mutase (PGM), EC 5.4.2.12
   2-Phospho-D-glycerate, D-2-phosphoglycerate, D-2-phosphoglyceric acid <-> 3-Phospho-D-glycerate, 3-Phosphoglycerate  (cytosol)
   Genes: ISG35_07620 and ISG35_01930

3. pgk: phosphoglycerate kinase (PGK), EC 2.7.2.3
   3-Phospho-D-glycerate, 3-Phosphoglycerate + ATP -> 3-Phospho-D-glyceroyl phosphate, 1,3-Bisphospho-D-glycerate + ADP  (cytosol)
   Genes: ISG35_04935

4. gap: Glyceraldehyde-3-phosphate dehydrogenase, NADP dependent (GAPDP), EC 1.2.1.59
   3-Phospho-D-glyceroyl phosphate, 1,3-Bisphospho-D-glycerate + Intracellular proton, H+_c + NADPH <-> D-Glyceraldehyde 3-phosphate, Glyceraldehyde 3-phosphate + NADP+, coenzyme II + Phosphate  (cytosol)
   Genes: ISG35_04770

5. 2,3-Diphosphoglycerate phosphatase (DPGase), EC 3.1.3.13
   H2O + 2,3-diphospho-D-glycerate, 2,3-bisphosphoglycerate, D-Greenwald ester, 2,3-P2-D-glycerate, 2,3-bisphospho-D-glycerate, 2,3-diphosphoglycerate, DPG <-> 3-Phospho-D-glycerate, 3-Phosphoglycerate + Phosphate  (cytosol)

6. pgk2: 2-phosphoglycerate kinase (2,3-Bisphospho-D-glycerate forming) (2PGK), EC 2.7.2.16
   2-Phospho-D-glycerate, D-2-phosphoglycerate, D-2-phosphoglyceric acid + ATP -> ADP + Intracellular proton, H+_c + 2,3-diphospho-D-glycerate, 2,3-bisphosphoglycerate, D-Greenwald ester, 2,3-P2-D-glycerate, 2,3-bisphospho-D-glycerate, 2,3-diphosphoglycerate, DPG  (cytosol)
   Genes: ISG35_09030

7. cpgS: Cyclic 2,3-diphosphoglycerate synthetase (CDPGS), EC 6.5.1.9
   ATP + Intracellular proton, H+_c + 2,3-diphospho-D-glycerate, 2,3-bisphosphoglycerate, D-Greenwald ester, 2,3-P2-D-glycerate, 2,3-bisphospho-D-glycerate, 2,3-diphosphoglycerate, DPG -> ADP + Phosphate + cyclic 2,3-bisphosphoglycerate, DPGS, cyclic 2,3-diphosphoglycerate, cyclic (2R)-2,3-bisphosphoglycerate  (cytosol)
   Genes: ISG35_01005

8. Cyclic 2,3-diphosphoglycerate hydrolase (CDPGH)
   H2O + cyclic 2,3-bisphosphoglycerate, DPGS, cyclic 2,3-diphosphoglycerate, cyclic (2R)-2,3-bisphosphoglycerate -> 2 Intracellular proton, H+_c + 2,3-diphospho-D-glycerate, 2,3-bisphosphoglycerate, D-Greenwald ester, 2,3-P2-D-glycerate, 2,3-bisphospho-D-glycerate, 2,3-diphosphoglycerate, DPG  (cytosol)

9. Glucose-6-phosphate isomerase (gap filled) (PGI), EC 5.3.1.9
   D-Glucose 6-phosphate, D-glucopyranose 6-phosphate <-> D-Fructose 6-phosphate  (cytosol)

10. Phosphoglucomutase (PGMT), EC 5.4.2.2
   D-Glucose 6-phosphate, D-glucopyranose 6-phosphate <-> D-Glucose 1-phosphate, alpha-D-glucopyranose 1-phosphate  (cytosol)
   Genes: ISG35_07585 or ISG35_07615

11. UTP-glucose-1-phosphate uridylyltransferase (irreversible) (GALUi), EC 2.7.7.9
   D-Glucose 1-phosphate, alpha-D-glucopyranose 1-phosphate + UTP, Uridine 5'-triphosphate, Uridine triphosphate <-> Diphosphate + UDPG, UDP-glucose, UDP-D-glucose  (cytosol)
   Genes: ISG35_02930

Genes: ISG35_00220, ISG35_07620, ISG35_01930, ISG35_04935, ISG35_04770, ISG35_07585, ISG35_07615, ISG35_02930, ISG35_09030, ISG35_01005